Coenzyme A biosynthesis in Ehrlichia ruminantium (strain Gardel)

Class: Cofactor biosynthesis

Sub-pathway: CoA from (R)-pantothenate
Step 1 of 5: Type III pantothenate kinase, gene coaX (ERGA_CDS_01740), UniProt Q5FFD0, EC 2.7.1.33
  (R)-pantothenate + ATP = (R)-4'-phosphopantothenate + ADP + H(+) [RHEA:16373]
  Cofactors: NH4(+), K(+)
  Location: Cytoplasm
  Evidence for the pathway: by sequence model
Step 5 of 5: Dephospho-CoA kinase, gene coaE (ERGA_CDS_02960), UniProt Q5FHH0, EC 2.7.1.24
  3'-dephospho-CoA + ATP = ADP + CoA + H(+) [RHEA:18245]
  Location: Cytoplasm
  Function: Catalyzes the phosphorylation of the 3'-hydroxyl group of dephosphocoenzyme A to form coenzyme A.
  Evidence for the pathway: by sequence model
